Organism: Homo sapiens
Source: OmniPath curated transcription factor targets

Targets, with the resources that list them (1):
- POU2F3 (POU class 2 homeobox 3): KEGG

Transcription factor: CYP1A1 (cytochrome P450 family 1 subfamily A member 1)
